KEGG_ALANINE_ASPARTATE_AND_GLUTAMATE_METABOLISM
Arabidopsis thaliana, PlantGSEA

Alanine, aspartate and glutamate metabolism

Collection: other

Genes (41):
- AO (L-aspartate oxidase)
- ASP3 (aspartate aminotransferase 3)
- AT5G10920 (L-Aspartase-like family protein)
- CARB (carbamoyl phosphate synthetase B)
- AGT (alanine:glyoxylate aminotransferase)
- GGT1 (glutamate:glyoxylate aminotransferase)
- ASP1 (aspartate aminotransferase 1)
- ASE2 (GLN phosphoribosyl pyrophosphate amidotransferase 2)
- ASN2 (asparagine synthetase 2)
- ASP4 (aspartate aminotransferase 4)
- AT1G36280 (L-Aspartase-like family protein)
- GS2 (glutamine synthetase 2)
- GAD3 (glutamate decarboxylase 3)
- GDH3 (glutamate dehydrogenase 3)
- GAD5 (glutamate decarboxylase 5)
- GLN1;5 (glutamine synthetase 1;5)
- GDH2 (glutamate dehydrogenase 2)
- AT1G51720 (Amino acid dehydrogenase family protein)
- AOAT2 (alanine-2-oxoglutarate aminotransferase 2)
- ASE3 (GLN phosphoribosyl pyrophosphate amidotransferase 3)
- AT4G18440 (L-Aspartase-like family protein)
- ALDH5F1 (aldehyde dehydrogenase 5F1)
- GAD (glutamate decarboxylase)
- GLT1 (NADH-dependent glutamate synthase 1)
- GLN1;4 (glutamine synthetase 1;4)
- GDH1 (glutamate dehydrogenase 1)
- PYRB (PYRIMIDINE B)
- AlaAT1 (alanine aminotransferas)
- ASN3 (asparagine synthetase 3)
- ASE1 (GLN phosphoribosyl pyrophosphate amidotransferase 1)
- ASP2 (aspartate aminotransferase 2)
- CARA (carbamoyl phosphate synthetase A)
- ASN1 (glutamine-dependent asparagine synthase 1)
- ALDH12A1 (aldehyde dehydrogenase 12A1)
- AGT2 (alanine:glyoxylate aminotransferase 2)
- AT4G24830 (arginosuccinate synthase family)
- GFAT (putative glucosamine-fructose-6-phosphate aminotransferase)
- ADSS (adenylosuccinate synthase)
- GLN1.3 (glutamine synthetase 1.3)
- ASP5 (aspartate aminotransferase 5)
- GSR 1 (uncharacterized protein)
